2-hydroxy-17beta-estradiol + 3'-phosphoadenylyl sulfate = 2-hydroxy-17beta-estradiol 3-sulfate + adenosine 3',5'-bisphosphate + H(+)
Rhea reaction RHEA:51076

Left side:
- 2-hydroxy-17beta-estradiol [2-hydroxy-17β-estradiol]: CHEBI:28744; formula C18H24O3, charge 0; SMILES C[C@]12CC[C@@H]3c4cc(O)c(O)cc4CC[C@H]3[C@@H]1CC[C@@H]2O
- 3'-phosphoadenylyl sulfate [3'-phosphonato-5'-adenylyl sulfate(4−)]: CHEBI:58339; formula C10H11N5O13P2S, charge -4; SMILES Nc1ncnc2c1ncn2[C@@H]1O[C@H](COP(=O)([O-])OS(=O)(=O)[O-])[C@@H](OP(=O)([O-])[O-])[C@H]1O
Right side:
- 2-hydroxy-17beta-estradiol 3-sulfate [2-hydroxy-17β-estradiol 3-sulfate(1−)]: CHEBI:133942; formula C18H23O6S, charge -1; SMILES C[C@]12CC[C@@H]3c4cc(O)c(OS(=O)(=O)[O-])cc4CC[C@H]3[C@@H]1CC[C@@H]2O
- adenosine 3',5'-bisphosphate [adenosine 3',5'-bismonophosphate(4−)]: CHEBI:58343; formula C10H11N5O10P2, charge -4; SMILES Nc1ncnc2c1ncn2[C@@H]1O[C@H](COP(=O)([O-])[O-])[C@@H](OP(=O)([O-])[O-])[C@H]1O
- H(+) [hydron]: CHEBI:15378; formula H, charge 1; SMILES [H+]
Reaction SMILES (left to right): [H][C@@]12CCC3=C(C=C(O)C(O)=C3)[C@@]1([H])CC[C@]1(C)[C@@H](O)CC[C@@]21[H].NC1=NC=NC2=C1N=CN2[C@@H]1O[C@H](COP(=O)([O-])OS(=O)(=O)[O-])[C@@H](OP(=O)([O-])[O-])[C@H]1O>>[H][C@@]12CCC3=C(C=C(O)C(OS(=O)(=O)[O-])=C3)[C@@]1([H])CC[C@]1(C)[C@@H](O)CC[C@@]21[H].NC1=NC=NC2=C1N=CN2[C@@H]1O[C@H](COP(=O)([O-])[O-])[C@@H](OP(=O)([O-])[O-])[C@H]1O.[H+]
Status: approved, chemically balanced.

Literature: PMID:17425406
